# poly(1,4-alpha-D-galacturonate) glycanohydrolase
KEGG reaction R02360

Equation
Pectate + H2O <=> Digalacturonate + Pectate

Compounds
* H2O (C00001, H2O)
* Pectate (C00470, C12H18O13(C6H8O6)n-2)
* Digalacturonate (C02273, C12H18O13)

Substrate-product pairs
* Pectate / Pectate (RC00049)
* Pectate / Digalacturonate (RC00049)

Pathways
* Pentose and glucuronate interconversions (map00040)
* Metabolic pathways (map01100)
* Microbial metabolism in diverse environments (map01120)

Modules
* Pectin degradation (M00081)

Enzymes
* endo-polygalacturonase (EC 3.2.1.15)
* exo-poly-alpha-digalacturonosidase (EC 3.2.1.82)

Orthologs
* polygalacturonase (K01184): budding yeast PGU1; Arabidopsis AT1G05650, AT1G05660, AT1G65570, PGAZAT, AT2G43860, AT2G43870, AT2G43880, AT2G43890, QRT2, AT3G15720, ADPG1, AT3G59850, AT4G32370, AT4G32375, AT4G32380, AT4G35670, AT5G14650, AT5G17200, AT5G27530, AT5G39910, AT5G44830, AT5G44840

Comment
* Same as: R06239
